Curated chemical-gene interactions, Comparative Toxicogenomics Database
Organism: Homo sapiens

Effects on cell and tissue processes:
- the compound results in increased DNA hypomethylation, in Blood Buffy Coat (PMID 21385671)

Compound: sulfate radical (MeSH C069025)
